Organism: Dechloromonas aromatica (strain RCB)

Sub-pathway: lipid IV(A) from (3R)-3-hydroxytetradecanoyl-[acyl-carrier-protein] and UDP-N-acetyl-alpha-D-glucosamine
Step 2 of 6: UDP-3-O-acyl-N-acetylglucosamine deacetylase, gene lpxC (Daro_3492), UniProt Q47AB0, EC 3.5.1.108
  a UDP-3-O-[(3R)-3-hydroxyacyl]-N-acetyl-alpha-D-glucosamine + H2O = a UDP-3-O-[(3R)-3-hydroxyacyl]-alpha-D-glucosamine + acetate [RHEA:67816]
  Cofactors: Zn(2+)
  Function: Catalyzes the hydrolysis of UDP-3-O-myristoyl-N-acetylglucosamine to form UDP-3-O-myristoylglucosamine and acetate, the committed step in lipid A biosynthesis.
  Evidence for the pathway: by sequence model
Step 6 of 6: Tetraacyldisaccharide 4'-kinase, gene lpxK (Daro_3208), UniProt Q47B43, EC 2.7.1.130
  a lipid A disaccharide + ATP = a lipid IVA + ADP + H(+) [RHEA:67840]
  Evidence for the pathway: by sequence model

Pathway: lipid IV(A) biosynthesis (glycolipid biosynthesis) in Dechloromonas aromatica (strain RCB).
